A pathway in Homo sapiens.

How the pathway is wired:
- NTN1 binds DCC
- DCC leads to (APPL1, CASP9)
- (APPL1, CASP9) leads to CASP3 [colorectal epithelial cell]
- CASP3 [colorectal epithelial cell] leads to Suppressed apoptosis [colorectal epithelial cell] (dashed line)
- (TGFB1, TGFB2, TGFB3) binds TGFBR2
- TGFBR1 {P at Thr200, P at Thr204} is converted to (SMAD2 {P at Ser465, P at Ser464}, SMAD3 {P at Ser423, P at Ser425}, SMAD4) (PMID 25736321)
- (SMAD2 {P at Ser465, P at Ser464}, SMAD3 {P at Ser423, P at Ser425}, SMAD4) leads to Loss of growth inhibitory effects of TGFb [nucleus]
- KRAS [colorectal epithelial cell] leads to RALGDS [colorectal epithelial cell]
- KRAS [colorectal epithelial cell] leads to PI3K [colorectal epithelial cell]
- KRAS [colorectal epithelial cell] leads to (ARAF, RAF1, BRAF)
- RALGDS [colorectal epithelial cell] leads to (RALA, RALB)
- (RALA, RALB) is converted to EXOC2 [colorectal epithelial cell] (PMID 20420946)
- (RALA, RALB) leads to (RAC1, RAC2, RAC3, RHOA)
- EXOC2 [colorectal epithelial cell] is converted to TBK1 [colorectal epithelial cell]
- TBK1 [colorectal epithelial cell] leads to REL [colorectal epithelial cell]
- REL [colorectal epithelial cell] is converted to Cell-survival Inflammation [colorectal epithelial cell]
- (RAC1, RAC2, RAC3, RHOA) leads to (MAPK8, MAPK9, MAPK10)
- (MAPK8, MAPK9, MAPK10) is converted to Survival [colorectal epithelial cell]
- PI3K [colorectal epithelial cell] leads to (AKT1, AKT2, AKT3)
- (AKT1, AKT2, AKT3) inhibits (CASP9 {P at Ser196}, BAD {P at Ser134, P at Ser99})
- (AKT1, AKT2, AKT3) leads to GSK3B {P at Ser9} [colorectal epithelial cell]
- GSK3B {P at Ser9} [colorectal epithelial cell] leads to CTNNB1 {P at Thr41, P at Ser37, P at Ser33} [colorectal epithelial cell]
- CTNNB1 {P at Thr41, P at Ser37, P at Ser33} [colorectal epithelial cell] leads to CTNNB1 [nucleus]
- (ARAF, RAF1, BRAF) leads to MAP2K1 {P at Ser218, P at Ser222} [colorectal epithelial cell]
- MAP2K1 {P at Ser218, P at Ser222} [colorectal epithelial cell] leads to (MAPK1 {P at Thr185, P at Tyr187}, MAPK3 {P at Thr202, P at Tyr204})
- (MAPK1 {P at Thr185, P at Tyr187}, MAPK3 {P at Thr202, P at Tyr204}) leads to (JUN {P}, FOS {P at Thr232}, MYC {P at Ser62, P at Thr58})
- (JUN {P}, FOS {P at Thr232}, MYC {P at Ser62, P at Thr58}) -> CCND1 [nucleus] (transcription/translation)
- CCND1 [nucleus] leads to Proliferation [nucleus]
- Arachidonic acid [colorectal epithelial cell] leads to PGH2 [colorectal epithelial cell] (catalysed by PTGS2 [colorectal epithelial cell])
- PGH2 [colorectal epithelial cell] leads to PGE2 [colorectal epithelial cell]
- PGE2 [colorectal epithelial cell] leads to Proliferation, survival, migration, invasion [colorectal epithelial cell] (dashed line)
- CASP3 [colorectal epithelial cell] leads to DCC
- (PMAIP1, BAD, BBC3, BCL2L11) inhibits BCL2 [colorectal epithelial cell]
- BCL2 [colorectal epithelial cell] inhibits mitochondria
- mitochondria leads to CYCS [colorectal epithelial cell]
- BAX [nucleus] leads to mitochondria
- (MLH1, MSH2) -> (BAX, TGFBR2, MSH3, MSH6) (transcription/translation)
- TCF7:TCF7L2:TCF7L1:LEF1:CTNNB1 complex -> (BIRC5, MYC, CCND1) (transcription/translation)
- BIRC5 [nucleus] leads to Anti-apoptosis [nucleus]
- DNA damage [nucleus] leads to TP53 [nucleus]
- TP53 [nucleus] -> (CDKN1A, DDB2, POLK, BAK1, BAX, GADD45A, GADD45B, GADD45G) (transcription/translation)
- TGFBR2 [nucleus] leads to TGFBR2 (dashed line)
- MYC [nucleus] leads to Proliferation [nucleus]

Members (73): ARAF, TGFBR1, SMAD2, MAP2K1, RALA, TCF7, CDKN1A, KRAS, BIRC5, NTN1, CYCS, AKT1, CASP3, DCC, TGFB1, TP53, MLH1, CASP9, BAX, PMAIP1, TGFB2, TGFB3, TGFBR2, SMAD3, MSH3, MSH6, BCL2, BAD, BBC3, BCL2L11, MSH2, TCF7L2, TCF7L1, LEF1, MYC, CCND1, GSK3B, AXIN1, AXIN2, RALGDS, RAF1, BRAF, AKT2, AKT3, RALB, RAC1, RAC2, RAC3, RHOA, MAPK8, MAPK9, MAPK10, MAPK1, MAPK3, JUN, FOS, APPL1, DDB2, POLK, BAK1, GADD45A, GADD45B, GADD45G, APC, APC2, CSNK1A1L, CSNK1A1, CTNNB1, EXOC2, TBK1, REL, PTGS2, SMAD4

Compounds: Arachidonic acid (CHEBI:15843), PGH2 (CHEBI:15554), PGE2 (Wikidata Q416554)

This is the pathway: Chromosomal and microsatellite instability in colorectal cancer
Homo sapiens pathway, WikiPathways WP4216
Classified as: colorectal cancer pathway; altered DNA repair pathway; cancer pathway; colorectal cancer; epithelial cell; altered Wnt signaling pathway

CRC arises from the colorectal epithelium as a result of the accumulation of genetic alterations in defined oncogenes and tumour suppressor genes (TSG). Two major mechanisms of genomic instability have been identified in sporadic CRC progression. The first, known as chromosomal instability (CIN), results from a series of genetic changes that involve the activation of oncogenes such as K-ras and inactivation of TSG such as p53, DCC/Smad4, and APC. The second, known as  microsatellite instability (MSI), results from inactivation of the DNA mismatch repair genes MLH1 and/or MSH2 by hypermethylation of their promoter, and secondary mutation of genes with coding microsatellites, such as transforming growth factor receptor II (TGF-RII) and BAX. Hereditary syndromes have germline mutations in specific genes (mutation in the tumour suppressor gene APC on chromosome 5q in FAP, mutated DNA mismatch repair genes in HNPCC).

This pathway is based on information from KEGG.

The most common mutation in colon cancer is inactivation of APC. When APC does not have an inactivating mutation, frequently there are activating mutations in β-catenin. In order for cancer to develop, both alleles must be mutated. Mutations in APC or β-catenin must be followed by other mutations to become cancerous; however, in carriers of an APC inactivating mutations, the risk of colorectal cancer by age 40 is almost 100%.

The impact of KRAS mutations is heavily dependent on the order of mutations. Primary KRAS mutations generally lead to a self-limiting hyperplastic or borderline lesion, but if they occur after a previous APC mutation it often progresses to cancer. KRAS mutation is predictive of a very poor response to panitumumab and cetuximab therapy in colorectal cancer. Currently, the most reliable way to predict whether a colorectal cancer patient will respond to one of the EGFR-inhibiting drugs is to test for certain “activating” mutations in the gene that encodes KRAS, which occurs in 30%–50% of colorectal cancers. Studies show patients whose tumors express the mutated version of the KRAS gene will not respond to cetuximab or panitumumab. Source: Wikipedia.

DCC can be considered a conditional tumor suppressor gene as well as a conditional oncogene. When DCC is present and not activated by netrin it is proapoptotic, and represses tumor formation. When DCC is present and netrin-activated it promotes cell survival, acting as an oncoprotein. One of the most frequent genetic abnormalities that occur in advanced colorectal cancer is loss of heterozygosity (LOH) of DCC in region 18q21. Source: Wikipedia.

de Miranda et al suggest that TGFβ signaling remains active in some CRC cells with MSI mutations in the TGFBR2 gene, because the mutated gene still expresses a functional protein. 

Aberrant overexpression of cyclooxygenase-2 (COX-2) is thought to have an important role in development of CRC. The tumorigenic effects of COX-2 can be attributed to the production of PGE2; increased levels of PGE2 have been reported in colorectal adenomas as well as carcinomas. COX-2 and PGE2 regulate proliferation, survival, migration, and invasion in colorectal tumors. Source: Pino et al. Phosphorylation sites were added based on information from PhosphoSitePlus (R), www.phosphosite.org.

Proteins on this pathway have targeted assays available via the CPTAC Assay Portal.

Linked pathways: Apoptosis; Wnt signaling; PI3K-Akt signaling; p53 signaling; TGF-beta signaling; MAPK signaling; Cell cycle
Diagram labels: Legend; Activating mutation; Inactivating mutation; Chromosomal instability (CIN) pathway; COX-2 pathway; Microsatellite instability (MSI) pathway; Defective apoptosis; Colorectal epithelial cell; Nucleus; Uncontrolled proliferation Increased survival Genomic instability
Literature for components:
- KRAS: PMID 19679400, 18316791
- TP53: PMID 20420946
- AXIN1: PMID 25236910
- AXIN2: PMID 25236910
- PTGS2: PMID 20420946
- SMAD4: PMID 14715079, 12821112, 10479724, 8898652
References:
- Mazzoni SM et al. (2014) AXIN1 and AXIN2 variants in gastrointestinal cancers. Cancer Lett. PMID 25236910
- Neumann J et al. (2009) Frequency and type of KRAS mutations in routine diagnostic analysis of metastatic colorectal cancer. Pathol Res Pract. PMID 19679400
- De Bosscher K et al. (2004) Molecular and functional consequences of Smad4 C-terminal missense mutations in colorectal tumour cells. Biochem J. PMID 14715079
- Miyaki M et al. (2003) Role of Smad4 (DPC4) inactivation in human cancer. Biochem Biophys Res Commun. PMID 12821112
- Takagi Y et al. (1996) Somatic alterations of the DPC4 gene in human colorectal cancers in vivo. Gastroenterology. PMID 8898652
- Pino MS et al. (2010) The chromosomal instability pathway in colon cancer. Gastroenterology. PMID 20420946
- Amado RG et al. (2008) Wild-type KRAS is required for panitumumab efficacy in patients with metastatic colorectal cancer. J Clin Oncol. PMID 18316791
- Koyama M et al. (1999) Inactivation of both alleles of the DPC4/SMAD4 gene in advanced colorectal cancers: identification of seven novel somatic mutations in tumors from Japanese patients. Mutat Res. PMID 10479724
- Hornbeck PV et al. (2015) PhosphoSitePlus, 2014: mutations, PTMs and recalibrations. Nucleic Acids Res. PMID 25514926
- de Miranda NF et al. (2015) Transforming Growth Factor β Signaling in Colorectal Cancer Cells With Microsatellite Instability Despite Biallelic Mutations in TGFBR2. Gastroenterology. PMID 25736321